# BPIFA4P
Organism: Homo sapiens
Identifier: Q86YQ2
Protein name: Putative BPIFA4P protein

Regulation collected from pathway and interaction resources:
FOXA1 (Hepatocyte nuclear factor 3-alpha) induces transcription of BPIFA4P [ExTRI, NTNU.Curated; PMID 18172302]

Intercellular roles and location: ecm, secreted